Iron acquisition and oxidative stress response in aspergillus fumigatus. (SBML model, repository sybila/biodivine-boolean-models)

Publication: PMID 25908096

Aspergillus fumigatus is a ubiquitous airborne fungal pathogen that presents a life-threatening health risk to individuals with weakened immune systems. A. fumigatus pathogenicity depends on its ability to acquire iron from the host and to resist host-generated oxidative stress. Gaining a deeper understanding of the molecular mechanisms governing A. fumigatus iron acquisition and oxidative stress response may ultimately help to improve the diagnosis and treatment of invasive aspergillus infections. This study follows a systems biology approach to investigate how adaptive behaviors emerge from molecular interactions underlying A. fumigatus iron regulation and oxidative stress response. We construct a Boolean network model from known interactions and simulate how changes in environmental iron and superoxide levels affect network dynamics. We propose rules for linking long term model behavior to qualitative estimates of cell growth and cell death. These rules are used to predict phenotypes of gene deletion strains. The model is validated on the basis of its ability to reproduce literature data not used in model generation. The model reproduces gene expression patterns in experimental time course data when A. fumigatus is switched from a low iron to a high iron environment. In addition, the model is able to accurately represent the phenotypes of many knockout strains under varying iron and superoxide conditions. Model simulations support the hypothesis that intracellular iron regulates A. fumigatus transcription factors, SreA and HapX, by a post-translational, rather than transcriptional, mechanism. Finally, the model predicts that blocking siderophore-mediated iron uptake reduces resistance to oxidative stress. This indicates that combined targeting of siderophore-mediated iron uptake and the oxidative stress response network may act synergistically to increase fungal cell killing.

Compartments: extracellular; cytosol

Species
-  Iron: symbol S_17; in extracellular; fixed. Free Iron When Iron is OFF (value of 0), there is a low level of free iron. When Iron is ON (value of 1), there is a high level of free iron.
- Superoxide: symbol S_19; in extracellular; fixed. superoxide anion, (O -2) When superoxide is OFF (value of 0), there is a low level of superoxide. When Iron is ON (value of 1), there is a high level of superoxide.
- hapX: symbol S_1; in cytosol; initial 0; levels 0-1. Protein Name: BZIP transcription factor HapX Gene ID: 3505667 Gene: AFUA_5G03920 UniProtID: Q4WER3 This node denotes the HapX gene. When hapX is OFF (value of 0), hapX is lowly expressed. When hapX is ON (value of 1), hapX is highly expressed.
- Cat1/2: symbol S_2; in cytosol; initial 0; levels 0-1. hyphal catalases Protein Name: Catalase B/Catalase-peroxidase Gene: catB/katG UniProtID: Q92405/Q7Z7W6 Gene ID: 3506033/3504583 When Cat1/2 is OFF (value of 0), Cat1/2 has low activity. When Cat1/2 is ON (value of 1), Cat1/2 has high activity.
- sreA: symbol S_3; in cytosol; initial 0; levels 0-1. Protein Name: Siderophore transcription factor SreA Gene: AFUA_5G11260 UniProtID: Q4WV91 This node denotes the sreA gene. Gene ID: 3510986 When sreA is OFF (value of 0), sreA is lowly expressed. When sreA is ON (value of 1),sreA is highly expressed.
- HapX: symbol S_4; in cytosol; initial 0; levels 0-1. Protein Name: BZIP transcription factor HapX UniProt ID: Q4WER3 Gene: AFUA_5G03920 Gene ID: 3505667 This node denotes the HapX protein When HapX is OFF (value of 0), HapX has low activity. When HapX is ON (value of 1), HapX has high activity.
- TAFC: symbol S_5; in cytosol; initial 0; levels 0-1. triacetylfusarinine C Extracellular siderophore When TAFC is OFF (value of 0), TAFC is experiencing low synthesis. When TAFC is ON (value of 1), TAFC is experiencing high synthesis.
- LIP: symbol S_6; in cytosol; initial 0; levels 0-1. Labile iron pool When LIP is OFF (value of 0), there is low iron in the system. When LIP is ON (value of 1), there is high iron in the system.
- RIA: symbol S_7; in cytosol; initial 0; levels 0-1. Reductive Iron Assimilation When RIA is OFF (value of 0), RIA has low activity. When RIA is ON (value of 1), RIA has high activity.
- Yap1: symbol S_8; in cytosol; initial 0; levels 0-1. Protein: BZIP transcription factor AP-1/Yap1, putative Gene: AFUA_6G09930 UniProt ID: Q4WMH0 Gene ID: 3508187 When Yap1 is OFF (value of 0), Yap1 has low activity. When Yap1 is ON (value of 1), Yap1 has high activity.
- CccA: symbol S_9; in cytosol; initial 0; levels 0-1. iron importer to vacuole Gene Name: AFUA_4G12530 UniProtID: Q4WQE4 Gene ID: 3509293, When CccA is OFF (value of 0), CccA has low activity. When CccA is ON (value of 1), CccA has high activity.
- FCminusFe: symbol S_10; in cytosol; initial 0; levels 0-1. Intracellular siderophore (ferricrocin) without bound iron When FCminusFe is OFF (value of 0), FCminusFe is experiencing low synthesis. When FCminusFe is ON (value of 1), FCminusFe is experiencing high synthesis.
- SOD2/3: symbol S_11; in cytosol; initial 0; levels 0-1. Protein Name: superoxide dismutase/Superoxide dismutase [Mn], mitochondrial Gene ID: 3509547/3509846 UniProt ID: Q4WQ50/Q92450 Gene: AFUA_4G11580/AFUA_1G14550 When SOD2/3 is OFF (value of 0), SOD2/3 has low activity. When SOD2/3 is ON (value of 1), SOD2/3 has high activity.
- SidA: symbol S_12; in cytosol; initial 0; levels 0-1. Protein Name: L-ornithine N(5)-monooxygenase Gene: SidA UniProtID: Q4WER3 Gene ID: 3505667 When SidA is OFF (value of 0), SidA has low activity. When SidA is ON (value of 1), SidA has high activity.
- SreA: symbol S_13; in cytosol; initial 0; levels 0-1. Protein Name: Siderophore transcription factor SreA This node denotes the SreA protein. Gene: AFUA_5G11260 UniProtID: Q4WV91 Gene ID: 3510986 When SreA is OFF (value of 0), SreA has low activity. When SreA is ON (value of 1),SreA has high activity.
- ICP: symbol S_14; in cytosol; initial 0; levels 0-1. Iron consuming pathways When ICP is OFF (value of 0), ICP has low activity. When ICP is ON (value of 1), ICP has high activity.
- VAC: symbol S_15; in cytosol; initial 0; levels 0-1. Vacuole When VAC is OFF (value of 0), there is low iron in the system. When VAC is ON (value of 1), there is high iron in the system.
- ROS: symbol S_16; in cytosol; initial 0; levels 0-1. Reactive oxygen species When ROS is OFF (value of 0), ROS is low. When ROS is ON (value of 1), ROS is high.
- ThP: symbol S_18; in cytosol; initial 0; levels 0-1. thioredoxin pathway When ThP is OFF (value of 0), ThP has low activity. When ThP is ON (value of 1), ThP has high activity.
- MirB: symbol S_20; in cytosol; initial 0; levels 0-1. Protein Name: MFS siderochrome iron transporter MirB Gene: AFUA_3G03640 UniProt ID: Q4WF31 Gene ID: 3505886 TAFC-specific importer When MirB is OFF (value of 0), MirB has low activity. When MirB is ON (value of 1), MirB has high activity.
- FCplusFe: symbol S_21; in cytosol; initial 0; levels 0-1. Intracellular siderophore (ferricrocin) with bound iron When FCplusFe is OFF (value of 0), there is low iron in the system. When FCplusFe is ON (value of 1), there is high iron in the system.
- EstB: symbol S_22; in cytosol; initial 0; levels 0-1. Gene: Afu3g03660 Protein Name: Siderophore esterase IroE-like, putative UniProtID: Q4WF29 Gene ID: 3505888 This node represents a TAFC-specific esterase When EstB is OFF (value of 0), EstB has low activity. When EstB is ON (value of 1), EstB has high activity.

Logical rules
- hapX: level 1 if not (S_13 = 1); otherwise 0
   inputs: SreA (inhibits)
   SreA inhibits hapX.
- Cat1/2: level 1 if S_8 = 1 and not (S_4 = 1); otherwise 0
   inputs: HapX (inhibits), Yap1 (activates)
   Yap1 activates Cat1/2. HapX inhibits Cat1/2 and is dominant to Yap1.
- sreA: level 1 if not (S_4 = 1); otherwise 0
   inputs: HapX (inhibits)
   HapX inhibits sreA.
- HapX: level 1 if S_1 = 1 and not (S_6 = 1); otherwise 0
   inputs: LIP (inhibits), hapX (activates)
   hapX activates HapX. LIP inhibits HapX and is dominant to HapX.
- TAFC: level 1 if S_12 = 1; otherwise 0
   inputs: SidA (activates)
   SidA activates TAFC.
- LIP: level 1 if S_7 = 1 and S_17 = 1 or S_5 = 1 and S_20 = 1 and S_22 = 1; otherwise 0
   inputs: MirB (activates), TAFC (activates), EstB (activates),  Iron (activates), RIA (activates)
   RIA with Iron activates LIP. TAFC with EstB and MirB activate LIP.
- RIA: level 1 if not (S_13 = 1); otherwise 0
   inputs: SreA (inhibits)
   SreA inhibits RIA.
- Yap1: level 1 if S_16 = 1; otherwise 0
   inputs: ROS (activates)
   ROS activates Yap1.
- CccA: level 1 if not (S_4 = 1); otherwise 0
   inputs: HapX (inhibits)
   HapX inhibits CccA.
- FCminusFe: level 1 if S_12 = 1; otherwise 0
   inputs: SidA (activates)
   SidA activates FCminusFe.
- SOD2/3: level 1 if S_8 = 1; otherwise 0
   inputs: Yap1 (activates)
   Yap1 activates SOD2/3.
- SidA: level 1 if S_4 = 1 and not (S_13 = 1); otherwise 0
   inputs: SreA (inhibits), HapX (activates)
   HapX activates SidA. SreA inhibits SidA and is dominant to HapX.
- SreA: level 1 if S_6 = 1 and S_3 = 1; otherwise 0
   inputs: LIP (activates), sreA (activates)
   LIP with sreA activates SreA.
- ICP: level 1 if S_15 = 1 and not (S_4 = 1) or S_21 = 1 and not (S_4 = 1); otherwise 0
   inputs: FCplusFe (activates), VAC (activates), HapX (inhibits)
   FCplusFe activates ICP. VAC activates ICP. HapX inhibits ICP and is dominant to FCplusFe and VAC.
- VAC: level 1 if S_9 = 1 and S_6 = 1; otherwise 0
   inputs: LIP (activates), CccA (activates)
   CccA with LIP activates VAC.
- ROS: level 1 if S_19 = 1 and not (S_11 = 1 and S_18 = 1 and S_2 = 1) or S_16 = 1 and not (S_11 = 1 and (S_18 = 1 or S_2 = 1)) or S_6 = 1; otherwise 0
   inputs: LIP (activates), ThP (inhibits), ROS (activates), SOD2/3 (inhibits), Superoxide (activates), Cat1/2 (inhibits)
   LIP activates ROS. ROS activates ROS. Superoxide activates ROS. SOD2/3 with Cat1/2 and ThP inhibit ROS and are dominant to LIP, ROS, and Superoxide.
- ThP: level 1 if S_8 = 1; otherwise 0
   inputs: Yap1 (activates)
   Yap1 activates ThP.
- MirB: level 1 if S_4 = 1 and not (S_13 = 1); otherwise 0
   inputs: SreA (inhibits), HapX (activates)
   HapX activates MirB. SreA inhibit MirB and is dominant to HapX.
- FCplusFe: level 1 if S_10 = 1 and S_6 = 1; otherwise 0
   inputs: LIP (activates), FCminusFe (activates)
   FCminusFe with LIP activates FCplusFe.
- EstB: level 1 if not (S_13 = 1); otherwise 0
   inputs: SreA (inhibits)
   EstB inhibits SreA.